Organism: Homo sapiens
Source: HGNC, mainclass

Members (12):
CNOT1, CNOT10, CNOT11, CNOT2, CNOT3, CNOT4, CNOT6, CNOT6L, CNOT7, CNOT8, CNOT9, TNKS1BP1

Category: CCR4-NOT transcription complex